Relations of Homo sapiens RAB37 in Comparative Toxicogenomics Database, through Pathway Commons
This database curates links between chemicals and genes. Its gene-to-gene pairs are inferred by rule, often only because both genes are linked to the same chemical, so the cited papers may not show a direct effect.

RAB37 is affected by 17beta-estradiol [PMID 31614463]; Arsenic [PMID 25304211]; CGP 52608 [PMID 28238834]; CH-223191 [PMID 28655636]; N(alpha)-methyl-L-tryptophan [PMID 31054353]; S-(1,2-dichlorovinyl)-L-cysteine [PMID 35811015]; aflatoxin B1 [PMID 21641981]; all-trans-retinoic acid [PMID 33167477]; arsenite(3-) [PMID 23974009]; benzo[a]pyrene [PMID 27901495]; benzo[e]pyrene [PMID 30157460]; cisplatin [PMID 27392435]; cyclosporin A [PMID 20106945]; cytarabine [PMID 21198554]; diuron [PMID 35967413]; entinostat [PMID 26272509, 27188386]; fonofos [PMID 22847954]; lipopolysaccharide [PMID 35811015]; methapyrilene [PMID 30157460]; paracetamol [PMID 29067470]; parathion [PMID 22847954]; rotenone [PMID 29955902]; silicon dioxide [PMID 25895662]; sodium arsenite [PMID 29301061, 32844245, 34032870]; terbufos [PMID 22847954].
RAB37 is affected by testosterone [PMID 33359661]; trichostatin A [PMID 24935251]; triclosan [PMID 30510588]; valproic acid [PMID 25979313, 28001369, 29154799].
RAB37 is in a complex with RORA.